Trichlorfon
Rattus norvegicus, Comparative Toxicogenomics Database, MeSH D014236

Trichlorfon results in decreased expression of mRNA:
- Cyp11a1, Cyp17a1, Gpx1, Hsd3b1, Sod2, Srd5a1, Star (PMID 37419161)

Trichlorfon results in decreased activity of protein:
- Cyp11a1, Cyp17a1, Hsd3b1, Srd5a1 (PMID 37419161)
- Ache, Bche (PMID 11311445)

Trichlorfon results in decreased expression of protein:
- Gpx1, Sod2, Star (PMID 37419161)

Trichlorfon affects the activity of protein:
- Ache (PMID 12111444)

Trichlorfon affects the cleavage of protein:
- App (PMID 11099780)

Trichlorfon affects the metabolism of protein:
- App (PMID 10773217)

Trichlorfon affects the expression of mRNA:
- Chrm4 (PMID 12093157)

Trichlorfon affects the expression of protein:
- Chrm4 (PMID 12093157)

Effects on cell and tissue processes:
- Trichlorfon results in decreased androgen metabolic process, in Leydig Cells (PMID 37419161)
- Trichlorfon results in increased negative regulation of androgen secretion, in Leydig Cells (PMID 37419161)
- Vitamin E inhibits the reaction [Trichlorfon results in increased negative regulation of androgen secretion], in Leydig Cells (PMID 37419161)
- Trichlorfon inhibits the reaction [8-Bromo Cyclic Adenosine Monophosphate results in increased positive regulation of androgen secretion], in Leydig Cells (PMID 37419161)
- Trichlorfon inhibits the reaction [Luteinizing Hormone results in increased positive regulation of androgen secretion], in Leydig Cells (PMID 37419161)
- Trichlorfon affects regulation of cholesterol transport, in Leydig Cells (PMID 37419161)
